ATP1B2 (Homo sapiens): relations recorded in PathBank
These relations were computed from reaction records, so a cited paper may support only one of the underlying steps.

ATP1B2 catalyses a step that follows the step catalysed by SLC5A5 [PMID 1372904, 2430951, 2477373, 2490366, 2559024, 2838329 and 25 more].
ATP1B2 catalyses a step that precedes the step catalysed by SLC6A2 [PMID 2008212, 2430951, 2477373, 2559024, 2838329, 8798450 and 14 more]; SLC6A3 [PMID 2430951, 2477373, 2559024, 2838329, 8798450, 8833915 and 14 more]; SLC6A4 [PMID 2430951, 2477373, 2559024, 2838329, 7681602, 8798450 and 14 more].